Possible Homo sapiens genes, matched automatically to the figure's text: ATF6, ULK1, ATG13, EIF2A, XBP1, SKP2, ATF4, PLP2

Caption: Schematic representation of how coronavirus disrupts signaling pathways (autophagy, ER stress, cytokine storm, and hypoxia) and induces cell death. Autophagy is initiated by the formation of ULK1/2-ATG13-FIP200 complex and then generation of Beclin1 complex and initiation of autophagy vesicle formation. Coronaviral proteins can regulate autophagy through modulating function of autophagy regulatory protein at different stages of autophagy. Viral infection can inhibit ER function and induces ER stress and cell death. Viral protein expresses in ER and upregulates downstream ER stress signaling through modulation the function of ATF6, IRE1 and pERK, and elF2a. Upstream kinases in the JNK and p38 signaling pathways are activated upon infection with SARS-CoV. This activates the mitogen-activated protein kinase kinases (MKK3/6, MKK4, and MKK7). Mkk3/6 and Mkk4 activate p38. SARS-CoV can also directly activate p38 or the SARS-CoV E protein can activate syntenin, which in tune activates p38. These pathways activate proinflammatory cytokine production. MKK4 and MKK7 can also activate JNK. SARS-CoV s, N, 3a, 3b, and 7a proteins can also directly activate JNK. This pathway activates proinflammatory cytokine production and induction of apoptosis. Also, due to viral infection in the lungs, there is restricted supply of O2 in the blood, which generate hypoxia and cell death and major organ dysfunction; CQ, chloroquine and HCQ, hydroxychloroquine.
Paper: Modulation of Autophagy by SARS-CoV-2: A Potential Threat for Cardiovascular System. Puneet Kaur Randhawa, et al. Front Physiol. 2020;11:611275. PMC7734100, Figure 2
Pathway figure: How coronavirus disrupts signaling pathways (autophagy, ER stress, cytokine storm, and hypoxia) and induces cell death
